Possible Homo sapiens genes, matched automatically to the figure's text: CASP5, CASP4, NLRP3, CASP1, IL1B

Caption: Pyroptotic cell death can be induced by various stimuli that activate inflammasome. The activation of NLRP3 prompts its binding to ASC and caspase‐1 forming the inflammasome. Caspase‐1 processes pro‐IL‐1β and pro‐IL‐18 to their active forms. In parallel, caspase‐1 cleaves GSDMD separating the inhibitory C‐ and active N‐terminal domains. GSDMD‐N then translocates to the membrane inducing cell lysis and cytokine release. Non‐canonical inflammasome activation consists of priming which induces expression of several pathway genes (caspase‐11). Intracellular LPS can be sensed by caspase‐11 leading to its activation and processing of GSDMD and caspase‐1. Cell lysis can then also activate canonical inflammasome signaling. Green arrows indicate upregulation by gene expression, while black arrows indicate interactions/cleavage events or inhibition.
Paper: Cell death pathways: intricate connections and disease implications. Matthias Kist, et al. EMBO J. 2021 Mar 1;40(5):e106700. PMC7917554, F3
Pathway figure: Pyroptosis
